Relations of Homo sapiens KCNK17 in Comparative Toxicogenomics Database, through Pathway Commons
Gene-to-gene relations here were derived automatically, often by joining two papers through a shared chemical. They need not mean that one gene acts on the other.

KCNK17 is affected by Arsenic [PMID 18414638]; CGP 52608 [PMID 28238834]; benzo[a]pyrene [PMID 27901495]; ethylparaben [PMID 37690743]; folic acid [PMID 21867686].
KCNK17 is in a complex with RORA.